Disease: Spondylometaphyseal dysplasia
KEGG disease H02185
Category: Congenital malformation

The spondylometaphyseal dysplasias (SMD) are a group of short-stature disorders distinguished by abnormalities in the vertebrae and the metaphyses of the tubular bones. Aside from the most common SMD Kozlowski type (SMDK) and the second most common SMD corner fracture type (SMDCF), there are several rare subtypes and numerous unclassifiable cases of SMD.

Genes
- (SMDK) TRPV4 (transient receptor potential cation channel subfamily V member 4)
- (SMDALG) COL2A1 (collagen type II alpha 1 chain)
- (SMDCF) FN1 (fibronectin 1)
- (SMDAX) CFAP410 (cilia and flagella associated protein 410)
- (SMDCD) PLCB3 (phospholipase C beta 3)
- (SMDP) PRKG2 (protein kinase cGMP-dependent 2)

Pathways
- Cytoskeleton in muscle cells (hsa04820)
- Integrin signaling (hsa04518)

Networks
- Hormone/cytokine signaling (nt06325)
- Cytoskeleton in muscle cells (nt06539)
- Integrin signaling (nt06548)

Subgroups
- Spondylometaphyseal dysplasia, Kozlowski type (SMDK)
- Spondylometaphyseal dysplasia, Algerian type (SMDALG)
- Spondylometaphyseal dysplasia, corner fracture type (SMDCF)
- Spondylometaphyseal dysplasia, axial (SMDAX)
- Spondylometaphyseal dysplasia with corneal dystrophy (SMDCD)
- Spondylometaphyseal dysplasia, Sedaghatian type
- Spondylometaphyseal dysplasia, Megarbane-Dagher-Melki type
- Spondylometaphyseal dysplasia with cone-rod dystrophy
- Spondylometaphyseal dysplasia, Pagnamenta type (SMDP)

Classification
- Human diseases in ICD-11 classification > 20 Developmental anomalies > Multiple developmental anomalies or syndromes > LD24  Syndromes with skeletal anomalies as a major feature
- Pathway-based classification of diseases > Cellular processes > nt06548  Integrin signaling
- Pathway-based classification of diseases > Cellular processes > nt06539  Cytoskeleton in muscle cells
- Pathway-based classification of diseases > Endocrine system > nt06325  Hormone/cytokine signaling

Cross-references
- ICD-11: LD24.4
- MeSH: D010009
- OMIM: 184252 184253 184255 602271 618961 619638

References
- Krakow D et al. Mutations in the gene encoding the calcium-permeable ion channel TRPV4 produce spondylometaphyseal dysplasia, Kozlowski type and metatropic dysplasia. Am J Hum Genet 84:307-15 (2009) PMID:19232556 [SMDK]
- Matsubayashi S et al. COL2A1 Mutation in Spondylometaphyseal Dysplasia Algerian Type. Mol Syndromol 4:148-51 (2013) PMID:23653587 [SMDALG]
- Lee CS et al. Mutations in Fibronectin Cause a Subtype of Spondylometaphyseal Dysplasia with "Corner Fractures". Am J Hum Genet 101:815-823 (2017) PMID:29100092 [SMDCF]
- Isidor B et al. Axial spondylometaphyseal dysplasia: Confirmation and further delineation of a new SMD with retinal dystrophy. Am J Med Genet A 152A:1550-4 (2010) PMID:20503334 [SMDAX]
- Ben-Salem S et al. Defect in phosphoinositide signalling through a homozygous variant in PLCB3 causes a new form of spondylometaphyseal dysplasia with corneal dystrophy. J Med Genet 55:122-130 (2018) PMID:29122926 [SMDCD]
- Pagnamenta AT et al. Variable skeletal phenotypes associated with biallelic variants in PRKG2. J Med Genet 59:947-950 (2022) PMID:34782440 [SMDP]
